Pathway figure: Integrated analysis of microRNAs, transcription factors and target genes expression discloses a specific molecular architecture of hyperdiploid multiple myeloma
Paper: Integrated analysis of microRNAs, transcription factors and target genes expression discloses a specific molecular architecture of hyperdiploid multiple myeloma. Maria Teresa Di Martino, et al. Oncotarget. 2015 Aug 7;6(22):19132-19147. PMC4662480, Figure 6
Possible Homo sapiens genes, matched automatically to the figure's text: SRC, TYK2, JAK2, MKKS, STAT3

Caption: Representation of the factors associated with the JAK-STAT pathway, detected by IPA analysis. The up-regulation of RAC1, a member of the Rho-GTPases family, induces STAT3 activation through an indirect feed-forward mechanism that involves the autocrine production and action of IL-6, a known mediator of STAT3, by the RAC1-mediated activation of MKK-JNK signaling. This circuitry establishes a link between oncogenic GTPase activity and Janus kinase-STAT signaling in HD-MM.
